Causal activity model. Organism: Mus musculus.

1. activity of Abcc9 [PMID 21421823]
   occurs in: smooth muscle cell [PMID 21421823]

2. activity of Kcnj8 [PMID 21421823]
   occurs in: smooth muscle cell [PMID 21421823]

3. activity of Abcc9 [PMID 21421823]
   occurs in: arteriole [PMID 21421823]

4. activity of Kcnj8 [PMID 21421823]
   occurs in: arteriole [PMID 21421823]

5. activity of Abcc9 [PMID 21421823]
   occurs in: cerebral cortex [PMID 21421823]

6. activity of Kcnj8 [PMID 21421823]
   occurs in: cerebral cortex [PMID 21421823]

7. activity of Abcc9 [PMID 21421823]
   is causally upstream of or within vasodilation [PMID 21421823]

8. activity of Abcc9 [PMID 21421823]
   is causally upstream of or within response to hydrogen sulfide [PMID 21421823]

Gene products: Abcc9, Kcnj8

Model: Abcc9 mouse PMID:21421823